# Diflucortolone (USAN)
KEGG drug D03812

[Properties]
Formula: C22H28F2O4
Exact mass: 394.1956
Mol weight: 394.45

[Efficacy]
Anti-inflammatory, Glucocorticoid receptor agonist

[Targets]
NR3C1 (GR)

[Pathways of the targets]
Neuroactive ligand-receptor interaction (hsa04080)

[Class]
Anti-inflammatory
DG01955  Corticosteroid
DG02068  Glucocorticoid

[Classification]
Anatomical Therapeutic Chemical (ATC) classification > D DERMATOLOGICALS > D07 CORTICOSTEROIDS, DERMATOLOGICAL PREPARATIONS > D07A CORTICOSTEROIDS, PLAIN > D07AC Corticosteroids, potent (group III) > D07AC06 Diflucortolone
Anatomical Therapeutic Chemical (ATC) classification > D DERMATOLOGICALS > D07 CORTICOSTEROIDS, DERMATOLOGICAL PREPARATIONS > D07X CORTICOSTEROIDS, OTHER COMBINATIONS > D07XC Corticosteroids, potent, other combinations > D07XC04 Diflucortolone
Drug groups > Anti-inflammatory > DG01955  Corticosteroid > DG02068  Glucocorticoid > DG00417  Diflucortolone
Target-based classification of drugs > Nuclear receptors > Estrogen like receptors > 3-Ketosteroid receptor > NR3C1 (GR)

[Comment]
ATC code: D07AC06 D07XC04
Chemical structure group: DG00417
Product (DG00417): D01764<JP>

[Cross-references]
CAS: 2607-06-9
PubChem: 17397900
LigandBox: D03812
NIKKAJI: J7.627I
